A KEGG ortholog group

Pathways
- MAPK signaling pathway (map04010)

Functional classification
- KEGG Orthology (KO) > Brite Hierarchies > Protein families: metabolism > Protein phosphatases and associated proteins
- Enzymes > 3. Hydrolases > 3.1  Acting on ester bonds > 3.1.3  Phosphoric-monoester hydrolases > 3.1.3.48  protein-tyrosine-phosphatase
- Protein phosphatases and associated proteins > Protein tyrosine phosphatases (PTPs) > Class I PTPs (Classical) > Non-receptor PTPs

This ortholog is tyrosine-protein phosphatase non-receptor type 5.
KEGG ortholog K18018
Symbol: PTPN5
EC: 3.1.3.48

Genes in model organisms
- Homo sapiens (human): PTPN5
- Mus musculus (house mouse): Ptpn5
- Rattus norvegicus (rat): Ptpn5
- Danio rerio (zebrafish): ptpn5

Cross-references
- GO: 0004725

References
- Zhang Y et al. The tyrosine phosphatase STEP mediates AMPA receptor endocytosis after metabotropic glutamate receptor stimulation. J Neurosci 28:10561-6 (2008) doi:10.1523/JNEUROSCI.2666-08.2008
- Paul S et al. NMDA-mediated activation of the tyrosine phosphatase STEP regulates the duration of ERK signaling. Nat Neurosci 6:34-42 (2003) doi:10.1038/nn989
